Pathway: peptidoglycan biosynthesis
Organism: Streptococcus mutans serotype c (strain ATCC 700610 / UA159)

Class: Cell wall biogenesis

Member: D-alanine--D-alanine ligase, gene ddl (SMU_599), UniProt P95803, EC 6.3.2.4
  2 D-alanine + ATP = D-alanyl-D-alanine + ADP + phosphate + H(+) [RHEA:11224]
  Cofactors: Mg(2+), Mn(2+)
  Location: Cytoplasm
  Function: Cell wall formation.
  Evidence for the pathway: by sequence model
Member: Phospho-N-acetylmuramoyl-pentapeptide-transferase, gene mraY (SMU_456), UniProt Q8DVM4, EC 2.7.8.13
  UDP-N-acetyl-alpha-D-muramoyl-L-alanyl-gamma-D-glutamyl-L-lysyl-D-alanyl-D-alanine + di-trans,octa-cis-undecaprenyl phosphate = Mur2Ac(oyl-L-Ala-gamma-D-Glu-L-Lys-D-Ala-D-Ala)-di-trans,octa-cis-undecaprenyl diphosphate + UMP [RHEA:21920]
  Cofactors: Mg(2+)
  Location: Cell membrane; Multi-pass membrane protein
  Evidence for the pathway: by sequence model
Member: UDP-N-acetylglucosamine 1-carboxyvinyltransferase 1, gene murA1 (SMU_1525), UniProt Q8DT57, EC 2.5.1.7
  phosphoenolpyruvate + UDP-N-acetyl-alpha-D-glucosamine = UDP-N-acetyl-3-O-(1-carboxyvinyl)-alpha-D-glucosamine + phosphate [RHEA:18681]
  Location: Cytoplasm
  Function: Cell wall formation. Adds enolpyruvyl to UDP-N-acetylglucosamine.
  Evidence for the pathway: by sequence model
Member: UDP-N-acetylglucosamine 1-carboxyvinyltransferase 2, gene murA2 (SMU_1572), UniProt Q8DT24, EC 2.5.1.7
  phosphoenolpyruvate + UDP-N-acetyl-alpha-D-glucosamine = UDP-N-acetyl-3-O-(1-carboxyvinyl)-alpha-D-glucosamine + phosphate [RHEA:18681]
  Location: Cytoplasm
  Evidence for the pathway: by sequence model
Member: UDP-N-acetylenolpyruvoylglucosamine reductase, gene murB (SMU_972), UniProt Q8DUF8, EC 1.3.1.98
  UDP-N-acetyl-alpha-D-muramate + NADP(+) = UDP-N-acetyl-3-O-(1-carboxyvinyl)-alpha-D-glucosamine + NADPH + H(+) [RHEA:12248]
  Cofactors: FAD
  Location: Cytoplasm
  Function: Cell wall formation.
  Evidence for the pathway: by sequence model
Member: UDP-N-acetylmuramate--L-alanine ligase, gene murC (SMU_1731), UniProt Q8DSP4, EC 6.3.2.8
  UDP-N-acetyl-alpha-D-muramate + L-alanine + ATP = UDP-N-acetyl-alpha-D-muramoyl-L-alanine + ADP + phosphate + H(+) [RHEA:23372]
  Location: Cytoplasm
  Evidence for the pathway: by sequence model
Member: UDP-N-acetylmuramoylalanine--D-glutamate ligase, gene murD (SMU_548), UniProt Q8DVE3, EC 6.3.2.9
  UDP-N-acetyl-alpha-D-muramoyl-L-alanine + D-glutamate + ATP = UDP-N-acetyl-alpha-D-muramoyl-L-alanyl-D-glutamate + ADP + phosphate + H(+) [RHEA:16429]
  Location: Cytoplasm
  Evidence for the pathway: by sequence model
Member: UDP-N-acetylmuramoyl-L-alanyl-D-glutamate--L-lysine ligase, gene murE (SMU_1677), UniProt Q8DST2, EC 6.3.2.7
  UDP-N-acetyl-alpha-D-muramoyl-L-alanyl-D-glutamate + L-lysine + ATP = UDP-N-acetyl-alpha-D-muramoyl-L-alanyl-gamma-D-glutamyl-L-lysine + ADP + phosphate + H(+) [RHEA:17969]
  Location: Cytoplasm
  Function: Catalyzes the addition of L-lysine to the nucleotide precursor UDP-N-acetylmuramoyl-L-alanyl-D-glutamate (UMAG) in the biosynthesis of bacterial cell-wall peptidoglycan.
  Evidence for the pathway: by sequence model
Member: UDP-N-acetylglucosamine--N-acetylmuramyl-(pentapeptide) pyrophosphoryl-undecaprenol N-acetylglucosamine transferase, gene murG (SMU_549), UniProt Q8DVE2, EC 2.4.1.227
  Mur2Ac(oyl-L-Ala-gamma-D-Glu-L-Lys-D-Ala-D-Ala)-di-trans,octa-cis-undecaprenyl diphosphate + UDP-N-acetyl-alpha-D-glucosamine = beta-D-GlcNAc-(1->4)-Mur2Ac(oyl-L-Ala-gamma-D-Glu-L-Lys-D-Ala-D-Ala)-di-trans,octa-cis-undecaprenyl diphosphate + UDP + H(+) [RHEA:23192]
  Location: Cell membrane; Peripheral membrane protein; Cytoplasmic side
  Function: Cell wall formation. Catalyzes the transfer of a GlcNAc subunit on undecaprenyl-pyrophosphoryl-MurNAc-pentapeptide (lipid intermediate I) to form undecaprenyl-pyrophosphoryl-MurNAc-(pentapeptide)GlcNAc (lipid intermediate II).
  Evidence for the pathway: by sequence model
Member: Glutamate racemase, gene murI (SMU_1718), UniProt Q8DSQ5, EC 5.1.1.3
  L-glutamate = D-glutamate [RHEA:12813]
  Function: Provides the (R)-glutamate required for cell wall biosynthesis.
  Evidence for the pathway: by sequence model
